# N
Type: protein
Organism: Severe acute respiratory syndrome-related coronavirus
Identifier: P59595
Protein name: Nucleoprotein

Targets:
N (Nucleoprotein, Severe acute respiratory syndrome-related coronavirus) up-regulates the activity of AP1 (complex). PMID 14623261
N (Nucleoprotein, Severe acute respiratory syndrome-related coronavirus) up-regulates Apoptosis (phenotype) (indirect). PMID 15294014, PMID 17453707, PMID 16845612
N (Nucleoprotein, Severe acute respiratory syndrome-related coronavirus) up-regulates the activity of JNK (protein family) (indirect). PMID 15294014
N (Nucleoprotein, Severe acute respiratory syndrome-related coronavirus) up-regulates the activity of p38 (protein family) (indirect). PMID 15294014
N (Nucleoprotein, Severe acute respiratory syndrome-related coronavirus) down-regulates the activity of IRF3 (indirect). PMID 17108024
N (Nucleoprotein, Severe acute respiratory syndrome-related coronavirus) down-regulates the activity of NfKb-p65/p50 (complex) (indirect). PMID 17108024
N (Nucleoprotein, Severe acute respiratory syndrome-related coronavirus) up-regulates the activity of SMAD3 by binding. PMID 18055455
N (Nucleoprotein, Severe acute respiratory syndrome-related coronavirus) down-regulates the activity of EEF1A2 by binding. PMID 18448518
N (Nucleoprotein, Severe acute respiratory syndrome-related coronavirus) down-regulates the quantity of SMAD3/SMAD4 (complex) by binding. PMID 18055455
N (Nucleoprotein, Severe acute respiratory syndrome-related coronavirus) increases the expression of ATF2 by transcriptional regulation. PMID 14623261
N (Nucleoprotein, Severe acute respiratory syndrome-related coronavirus) increases the expression of CREB1 by transcriptional regulation. PMID 14623261
N (Nucleoprotein, Severe acute respiratory syndrome-related coronavirus) increases the expression of FOS by transcriptional regulation. PMID 14623261
N (Nucleoprotein, Severe acute respiratory syndrome-related coronavirus) increases the expression of FOSB by transcriptional regulation. PMID 14623261
N (Nucleoprotein, Severe acute respiratory syndrome-related coronavirus) up-regulates the activity of PTGS2 by transcriptional regulation. PMID 16546436
N (Nucleoprotein, Severe acute respiratory syndrome-related coronavirus) increases the expression of SERPINE1 by transcriptional regulation (indirect). PMID 18055455
N (Nucleoprotein, Severe acute respiratory syndrome-related coronavirus) represses the expression of Interferon-type-I (protein family) by transcriptional regulation (indirect). PMID 17108024